Organism: Rhizobium etli

Member: Carbamate kinase, gene arcC, UniProt O31019, EC 2.7.2.2
  hydrogencarbonate + NH4(+) + ATP = carbamoyl phosphate + ADP + H2O + H(+) [RHEA:10152]
  Location: Cytoplasm
  Evidence for the pathway: by similarity

Sub-pathway: carbamoyl phosphate from L-arginine
Step 1 of 2: Arginine deiminase, gene arcA, UniProt O31017, EC 3.5.3.6
  L-arginine + H2O = L-citrulline + NH4(+) [RHEA:19597]
  Location: Cytoplasm
Step 2 of 2: Ornithine carbamoyltransferase, catabolic, gene arcB, UniProt O31018, EC 2.1.3.3
  carbamoyl phosphate + L-ornithine = L-citrulline + phosphate + H(+) [RHEA:19513]
  Location: Cytoplasm
  Function: Reversibly catalyzes the transfer of the carbamoyl group from carbamoyl phosphate (CP) to the N(epsilon) atom of ornithine (ORN) to produce L-citrulline.

Pathway: L-arginine degradation via ADI pathway (amino-acid degradation) in Rhizobium etli.
